Pathway figure: Functions of the proteins encoded by the genes mutated in primary lymphedema cluster around a central molecular pathway: the VEGFR3 signaling
Paper: Mutations in the VEGFR3 Signaling Pathway Explain 36% of Familial Lymphedema. , et al. Mol Syndromol. 2013 Sep;4(6):257-266. PMC3776465, F2
Automatic matches of the figure's words to Homo sapiens gene names (unchecked): CCBE1, VEGFC, KIF11, SOX18, PROX1, GATA2, FLT4, FOXC2, PTPN14

Caption: The functions of the proteins encoded by the genes mutated in primary lymphedema cluster around a central molecular pathway: the VEGFR3 signaling.
